MNXR199201: reaction in the MetaNetX namespace

Reaction: UDP (MNXM1102128) + 3-O-{alpha-L-Rha-(1->3)-[beta-D-Gal-(1->2)]-beta-D-GlcA}-quillaic acid alpha-L-Rha-(1->2)-beta-D-Fuc ester (MNXM1413225) + H(+) (MNXM1) = UDP-beta-L-rhamnose (MNXM1104675) + 3-O-{alpha-L-Rha-(1->3)-[beta-D-Gal-(1->2)]-beta-D-GlcA}-quillaic acid beta-D-Fuc ester (MNXM1413226)
Mass and charge balanced.
Compounds:
- UDP (MNXM1102128; chebi:58223), C9H11N2O12P2, charge -3, SMILES O=C1C=CN([C@@H]2O[C@H](COP(=O)([O-])OP(=O)([O-])[O-])[C@@H](O)[C@H]2O)C(=O)N1
- 3-O-{alpha-L-Rha-(1->3)-[beta-D-Gal-(1->2)]-beta-D-GlcA}-quillaic acid alpha-L-Rha-(1->2)-beta-D-Fuc ester (MNXM1413225; chebi:234180), C60H93O28, charge -1, SMILES C[C@@H]1O[C@@H](O[C@H]2[C@H](OC(=O)[C@]34CCC(C)(C)C[C@H]3C3=CC[C@@H]5[C@@]6(C)CC[C@H](O[C@@H]7O[C@H](C(=O)[O-])[C@@H](O)[C@H](O[C@@H]8O[C@@H](C)[C@H](O)[C@@H](O)[C@H]8O)[C@H]7O[C@@H]7O[C@H](CO)[C@H](O)[C@H](O)[C@H]7O)[C@@](C)(C=O)[C@@H]6CC[C@@]5(C)[C@]3(C)C[C@H]4O)O[C@H](C)[C@H](O)[C@@H]2O)[C@H](O)[C@H](O)[C@H]1O
- H(+) (MNXM1; mnx:PROTON), H, charge 1, SMILES [H+]
- UDP-beta-L-rhamnose (MNXM1104675; chebi:83836), C15H22N2O16P2, charge -2, SMILES C[C@@H]1O[C@H](OP(=O)([O-])OP(=O)([O-])OC[C@H]2O[C@@H](N3C=CC(=O)NC3=O)[C@H](O)[C@@H]2O)[C@H](O)[C@H](O)[C@H]1O
- 3-O-{alpha-L-Rha-(1->3)-[beta-D-Gal-(1->2)]-beta-D-GlcA}-quillaic acid beta-D-Fuc ester (MNXM1413226; chebi:234181), C54H83O24, charge -1, SMILES C[C@@H]1O[C@@H](O[C@H]2[C@H](O)[C@@H](C(=O)[O-])O[C@@H](O[C@H]3CC[C@]4(C)[C@H]5CC=C6[C@@H]7CC(C)(C)CC[C@]7(C(=O)O[C@@H]7O[C@H](C)[C@H](O)[C@H](O)[C@H]7O)[C@H](O)C[C@@]6(C)[C@]5(C)CC[C@H]4[C@]3(C)C=O)[C@@H]2O[C@@H]2O[C@H](CO)[C@H](O)[C@H](O)[C@H]2O)[C@H](O)[C@H](O)[C@H]1O
EC numbers: 2.4.1.-

The same reaction in each source database:
- KEGG R13158: Quillaic acid 3-O-alpha-L-rhamnosyl-1,3-(beta-D-galactosyl-1,2)-beta-D-glucuronide-28-O-beta-D-fucoside + UDP-L-rhamnose <=> Quillaic acid 3-O-alpha-L-rhamnosyl-1,3-(beta-D-galactosyl-1,2)-beta-D-glucuronide-28-O-alpha-L-rhamnosyl-1,2-beta-D-fucoside + UDP
